# 19/22S regulator
Organism: Saccharomyces cerevisiae S288C
Source: CYC2008 curated catalogue

Subunits:
1. ECM29
2. NAS6
3. RPN1
4. RPN10
5. RPN11
6. RPN12
7. RPN13
8. RPN2
9. RPN3
10. RPN5
11. RPN6
12. RPN7
13. RPN8
14. RPN9
15. RPT1
16. RPT2
17. RPT3
18. RPT4
19. RPT5
20. RPT6
21. SEM1
22. UBP6

Method: Affinity Capture-Western,Affinity Capture-MS
References: PMID 15117943